Contribution of transcription factors (TFs) to disease progression
Derivation and Application of Molecular Signatures to Prostate Cancer: Opportunities and Challenges. Dimitrios Doultsinos, et al. Cancers (Basel). 2021 Feb;13(3):495. PMC7865812, F1

Contribution of transcription factors (TFs) to disease progression. Multiple transcription factors and epigenetic modifiers contribute to disease progression. Some are pleiotropic and affect multiple key biological pathways (multi-colored). Others (although affecting several systems in a global way) predominantly affect single key developmental and biochemical pathways such as growth (purple array) and lineage determination or differentiation (green array). Moreover, pleiotropic TFs may be predominantly active at an early stage in disease evolution, whilst single pathway TFs are most prominent later in disease progression. This is exemplified by the phenomenon that localized prostate cancer (PCa) does not display a high proliferative index or huge fluctuations in the prostate-specific antigen (PSA) level prior to treatment (a marker of a transformed, differentiated prostate). As such, TFs are ever-present throughout disease evolution and collaborate to promote tumor differentiation, growth, angiogenesis, invasion, and metastasis. The purple array includes tumour protein 53 (TP53), E2 factor (E2F) and retinoblastoma protein (RB1). The green array includes the twist family BHLH transcription factor 1 (TWIST1), achaete-scute family BHLH transcription factor 1 (ASCL1), N-Myc and the sex determining region Y-box 2 (SOX) TF family. Individual TFs include the androgen receptor (AR), enhancer of zeste homologue 2 (EZH2), x-box binding protein 1 (XBP1), forkhead box A1 (FOXA1), Myc and hypoxia inducible factor 1 (HIF1alpha). Created with BioRender.com.

Possible Homo sapiens genes, matched automatically to the figure's text: HIF1A, MYC, AR, FOXA1, XBP1, EZH2, TP53, SOX3, SOX2, SOX8, SOX6, SOX9, SOX5, SOX4, SOX7, TWIST1, RB1, ASCL1
